Kinetic measurements of one enzymatic reaction
Arabidopsis thaliana: With NAD(+) or NADP(+) as acceptor (EC 1.1.1), AKR4C9 (Q0PGJ6). Source: Characterization of two novel aldo-keto reductases from Arabidopsis: expression patterns, broad substrate specificity, and an open active-site structure suggest a role in toxicant metabolism following stress (PMID 19616008).
  forward direction; rate law Michaelis-Menten; recombinant; pH 7, 25 °C; concentration(NADPH) 0.00015 M, kcat/Km(3-Fluorobenzaldehyde) 5.62e+04 M^-1 s^-1, kcat 5.733 ± 0.4667 s^-1, Km(3-Fluorobenzaldehyde) 0.000102 ± 1.7e-05 M

Reaction: H+ + NADPH + 3-Fluorobenzaldehyde <-> NADP+ + 3-Fluorobenzyl alcohol (SABIO-RK)
MetaNetX Reaction: MNXR130038